L-arginine biosynthesis in Cereibacter sphaeroides (strain ATCC 17023 / DSM 158 / JCM 6121 / CCUG 31486 / LMG 2827 / NBRC 12203 / NCIMB 8253 / ATH 2.4.1.) (Rhodobacter sphaeroides)

Class: Amino-acid biosynthesis

Sub-pathway: L-arginine from L-ornithine and carbamoyl phosphate
Step 1 of 3: Ornithine carbamoyltransferase, gene argF (RHOS4_05910), UniProt Q3J4X5, EC 2.1.3.3
  carbamoyl phosphate + L-ornithine = L-citrulline + phosphate + H(+) [RHEA:19513]
  Location: Cytoplasm
  Evidence for the pathway: by sequence model
Step 2 of 3: Argininosuccinate synthase, gene argG (RHOS4_28250), UniProt Q3IYJ1, EC 6.3.4.5
  L-citrulline + L-aspartate + ATP = 2-(N(omega)-L-arginino)succinate + AMP + diphosphate + H(+) [RHEA:10932]
  Location: Cytoplasm
  Evidence for the pathway: by sequence model
Step 3 of 3: Argininosuccinate lyase, gene argH (RHOS4_23340), UniProt Q3IZY2, EC 4.3.2.1
  2-(N(omega)-L-arginino)succinate = fumarate + L-arginine [RHEA:24020]
  Location: Cytoplasm
  Evidence for the pathway: by sequence model

Sub-pathway: N(2)-acetyl-L-ornithine from L-glutamate
Step 2 of 4: Acetylglutamate kinase, gene argB (RHOS4_26840), UniProt Q3IYY2, EC 2.7.2.8
  N-acetyl-L-glutamate + ATP = N-acetyl-L-glutamyl 5-phosphate + ADP [RHEA:14629]
  Location: Cytoplasm
  Function: Catalyzes the ATP-dependent phosphorylation of N-acetyl-L-glutamate.
  Evidence for the pathway: by sequence model
Step 3 of 4: N-acetyl-gamma-glutamyl-phosphate reductase, gene argC (RHOS4_15390), UniProt Q3J277, EC 1.2.1.38
  N-acetyl-L-glutamate 5-semialdehyde + phosphate + NADP(+) = N-acetyl-L-glutamyl 5-phosphate + NADPH + H(+) [RHEA:21588]
  Location: Cytoplasm
  Evidence for the pathway: by sequence model
